Therapeutic strategies targeting the OCCC TME
The immunotherapy era in ovarian clear cell carcinoma: current evidence and future perspective. Anna Passarelli, et al. Front Immunol. 2025 Nov 26;16(NA). PMC12689877, F3

Potential therapeutic strategies targeting the OCCC TME. The diagram illustrates the multifaceted effects of combining targeted therapies counteracting key tumor-promoting pathways (IL-6/IL-6R/STAT3, HIF-1α, VEGF/VEGFR, PD-1/PD-L1, LAG3, and HDAC) on tumor growth, immune modulation, angiogenesis, and chemoresistance. Checkpoint inhibitors (anti-PD-1, anti-PD-L1, and anti-LAG-3) restore T-cell activation and effector function, while anti-VEGF and anti-VEGFR therapies inhibit angiogenesis and tumor vascularization. Inhibition of the IL-6 signaling pathway with anti-IL-6, anti-IL-6R, or anti-STAT3 antibodies, alone or in combination with anti-HIF-1α, leads to reduced angiogenesis, invasion, and chemoresistance. Additional strategies such as anti-HDAC agents might further enhance T-cell activity and reduce immunosuppression macrophage polarization. The combined effects of these therapeutic approaches potentially result in a more immunostimulatory tumor microenvironment and attenuation of OCCC progression

Text mining of the figure suggests these Homo sapiens genes: PDCD1, RPL17, VEGFA, VEGFB, VEGFC, VEGFD, PGF, HIF1A, STAT3, CD274, HDAC9, HDAC1, HDAC2, HDAC3, HDAC8, HDAC4, HDAC5, HDAC7, HDAC6, HDAC10, SIRT1, SIRT2, SIRT3, SIRT4, SIRT5, SIRT6, SIRT7, HDAC11, KDR, FLT1, FLT4, LAG3
